Anterior segment dysgenesis
KEGG disease H01159
Category: Congenital malformation

Anterior segment dysgenesis (ASGD) is a range of developmental defects in structures at the front of the eye. These defects are thought to result from abnormal migration or differentiation of the neural-crest derived mesenchymal cells that give rise to the cornea, iris, and other components of the anterior chamber during eye development. Human ASGD phenotypes are genetically heterogeneous resulting from mutations in different transcription factor genes and a cytochrome enzyme gene. ASGD is sometimes divided into subtypes including aniridia, Axenfeld and Rieger anomalies, iridogoniodysgenesis, Peters anomaly, and posterior embryotoxon.

Genes
  (ASGD1) PITX3 (paired like homeodomain 3)
  (ASGD2) FOXE3 (forkhead box E3)
  (ASGD3) FOXC1 (forkhead box C1)
  (ASGD4) PITX2 (paired like homeodomain 2)
  (ASGD5) PAX6 (paired box 6)
  (ASGD6) CYP1B1 (cytochrome P450 family 1 subfamily B member 1)
  (ASGD7) PXDN (peroxidasin)
  (ASGD8) CPAMD8 (C3 and PZP like alpha-2-macroglobulin domain containing 8)

Subgroups
  Peters anomaly
  Axenfeld-Rieger syndrome
  Aniridia

Classification
  Human diseases in ICD-11 classification > 20 Developmental anomalies > Structural developmental anomalies primarily affecting one body system > Structural developmental anomalies of the eye, eyelid or lacrimal apparatus > LA11  Structural developmental anomalies of the anterior segment of eye

Cross-references
  ICD-11: LA11.2
  MeSH: C537775
  OMIM: 107250 610256 601631 137600 604229 617315 269400 617319

References
  Summers KM et al. Anterior segment mesenchymal dysgenesis in a large Australian family is associated with the recurrent 17 bp duplication in PITX3. Mol Vis 14:2010-5 (2008) PMID:18989383 [ASGD1]
  Semina EV et al. Mutations in the human forkhead transcription factor FOXE3 associated with anterior segment ocular dysgenesis and cataracts. Hum Mol Genet 10:231-6 (2001) PMID:11159941 [ASGD2]
  Nishimura DY et al. The forkhead transcription factor gene FKHL7 is responsible for glaucoma phenotypes which map to 6p25. Nat Genet 19:140-7 (1998) PMID:9620769 [ASGD3]
  Alward WL et al. Autosomal dominant iris hypoplasia is caused by a mutation in the Rieger syndrome (RIEG/PITX2) gene. Am J Ophthalmol 125:98-100 (1998) PMID:9437321 [ASGD4]
  Hanson IM et al. Mutations at the PAX6 locus are found in heterogeneous anterior segment malformations including Peters' anomaly. Nat Genet 6:168-73 (1994) PMID:8162071 [ASGD5]
  Vincent A et al. Phenotypic heterogeneity of CYP1B1: mutations in a patient with Peters' anomaly. J Med Genet 38:324-6 (2001) PMID:11403040 [ASGD6]
  Choi A et al. Novel mutations in PXDN cause microphthalmia and anterior segment dysgenesis. Eur J Hum Genet 23:337-41 (2015) PMID:24939590 [ASGD7]
  Cheong SS et al. Mutations in CPAMD8 Cause a Unique Form of Autosomal-Recessive Anterior Segment Dysgenesis. Am J Hum Genet 99:1338-1352 (2016) PMID:27839872 [ASGD8]
